Chlorpyrifos
Caenorhabditis elegans, Comparative Toxicogenomics Database, MeSH D004390

Chlorpyrifos results in increased expression of mRNA:
- ced-3, ced-4, glp-1 (PMID 22180373)
- cyp-34A9, hsp-6, myo-3 (PMID 23081760)
- cyp-35A2, cyp-35A3 (PMID 27490261)

Chlorpyrifos results in decreased expression of mRNA:
- ced-9, cyb-3, fer-1, mlh-1, prg-1, spe-10, spe-15 (PMID 22180373)

Interactions in context:
- CYP-35A2 results in increased susceptibility to Chlorpyrifos (PMID 36269219)
- CYP-35A3 results in increased susceptibility to Chlorpyrifos (PMID 36269219)

Effects on cell and tissue processes:
- Chlorpyrifos results in decreased axon development, in Dopaminergic Neurons, Axons (PMID 36269219)
- Chlorpyrifos results in decreased dendrite development, in Dopaminergic Neurons, Dendrites (PMID 36269219)
- Chlorpyrifos results in decreased mitochondrion organization, in Mitochondria (PMID 36269219)
- Chlorpyrifos results in increased negative regulation of amoeboid sperm motility, in Gonads, Spermatozoa (PMID 22180373)
- Chlorpyrifos results in increased negative regulation of cell growth, in Gonads, Oocytes (PMID 22180373)
- Chlorpyrifos results in increased negative regulation of cell growth, in Gonads, Spermatids (PMID 22180373)
- Chlorpyrifos results in decreased nematode larval development (PMID 27566445)
- Chlorpyrifos results in decreased neurogenesis, in Dopaminergic Neurons (PMID 36269219)
- Chlorpyrifos results in increased neuron death, in Dopaminergic Neurons (PMID 36269219)
- Cannabidiol promotes the reaction [Chlorpyrifos inhibits the reaction [1-nonanol affects olfactory behavior]] (PMID 39836634)
- Chlorpyrifos inhibits the reaction [1-nonanol affects olfactory behavior] (PMID 39836634)
- Chlorpyrifos results in decreased olfactory behavior (PMID 36269219)
- Dronabinol promotes the reaction [Chlorpyrifos inhibits the reaction [1-nonanol affects olfactory behavior]] (PMID 39836634)
- Chlorpyrifos results in increased positive regulation of apoptotic process, in Gonads, Oocytes (PMID 22180373)
- Chlorpyrifos results in decreased positive regulation of sperm capacitation, in Gonads, Spermatids (PMID 22180373)
- Chlorpyrifos results in decreased regulation of oogenesis, in Gonads, Oocytes (PMID 22180373)
- Cannabidiol promotes the reaction [Chlorpyrifos inhibits the reaction [1-nonanol affects response to odorant]] (PMID 39836634)
- Chlorpyrifos inhibits the reaction [1-nonanol affects response to odorant] (PMID 39836634)
- Dronabinol promotes the reaction [Chlorpyrifos inhibits the reaction [1-nonanol affects response to odorant]] (PMID 39836634)
- Chlorpyrifos results in decreased spermatid development, in Gonads, Spermatids (PMID 22180373)
- Chlorpyrifos results in decreased spermatogenesis, in Gonads, Spermatids (PMID 22180373)
